Reaction pattern (SMIRKS) and its reactant and product patterns
[#6:1]:[#6:2]@-[#6:3]([H])-2-[#8:6]-[#6:4]([H])-2@-[#6:5]:[#6:7]>>[#6:1]:[#6:2]-[#6:3](-[#8:6])=[#6:4]([H])-[#6:5]:[#6:7]
[#6:1]:[#6:2]@-[#6:3]([H])-2-[#8:6]-[#6:4]([H])-2@-[#6:5]:[#6:7]
[#6:1]:[#6:2]-[#6:3](-[#8:6])=[#6:4]([H])-[#6:5]:[#6:7]

Rule bt0257-3855.2: Cyclic 1,2-epoxide > 1-Hydroxyaromatic